An enzyme

This enzyme is Transferred to 2.7.11.5.
EC 2.7.1.116
Class: Transferases > Transferring phosphorus-containing groups > Phosphotransferases with an alcohol group as acceptor

[Comment]
* Transferred entry: [isocitrate dehydrogenase (NADP+)] kinase. Now EC 2.7.11.5, [isocitrate dehydrogenase (NADP+)] kinase

[History]
* EC 2.7.1.116 created 1986, deleted 2005
